MetaCyc pathway: cyclooctatin biosynthesis

3 reactions in ModelSEED biochemistry, ordered through shared intermediates.

1. rxn44832 | unnamed reaction | H2O + Geranylgeranyl diphosphate => PPi + cyclooctat-9-en-7-ol | EC 4.2.3.146
2. rxn46013 | CotB3 | O2 + Donor-H2 + cyclooctat-9-en-7-ol <=> H2O + Acceptor + cyclooctat-9-en-5,7-diol | EC 1.14.99.61
3. rxn47139 | CotB4 | O2 + Donor-H2 + cyclooctat-9-en-5,7-diol <=> H2O + Acceptor + cyclooctatin | EC 1.14.99.62

Classes: Diterpenoid Biosynthesis; Terpenoid Biosynthesis; Secondary Metabolite Biosynthesis